A KEGG ortholog group

The ortholog described above: beta-peptidyl aminopeptidase
KEGG ortholog K20750
Symbol: bapA
EC: 3.4.11.25
